Reaction: NAD+ + H2O + 5-Methoxyindole-3-carboxaldehyde <-> NADH + H+ + 5-Methoxyindolecarboxylate (SABIO-RK)
MetaNetX Reaction: MNXR133041

Homo sapiens: aldehyde dehydrogenase (NAD+) (EC 1.2.1.3), ALDH2 (P05091). Source: Kinetics and Specificity of Human Liver Aldehyde Dehydrogenases toward Aliphatic, Aromatic, and Fused Polycyclic Aldehydes (PMID 8605195).
  - NAD+ + H2O + 5-Methoxyindole-3-carboxaldehyde => 5-Methoxyindolecarboxylate + NADH + H+; tissue liver; pH 9.5, 25 °C; kcat 0 to 0.03333 s^-1, Km(5-Methoxyindole-3-carboxaldehyde) 1.89e-05 ± 1.1e-07 M